Pathway: lipoprotein biosynthesis (diacylglyceryl transfer)
Organism: Francisella tularensis subsp. mediasiatica (strain FSC147)

Class: Protein modification

Member: Phosphatidylglycerol--prolipoprotein diacylglyceryl transferase, gene lgt (FTM_0715), UniProt B2SG34, EC 2.5.1.145
  L-cysteinyl-[prolipoprotein] + a 1,2-diacyl-sn-glycero-3-phospho-(1'-sn-glycerol) = an S-1,2-diacyl-sn-glyceryl-L-cysteinyl-[prolipoprotein] + sn-glycerol 1-phosphate + H(+) [RHEA:56712]
  Location: Cell inner membrane; Multi-pass membrane protein
  Evidence for the pathway: by sequence model
